a 3-dehydro-D-guloside (cpd38606) in ModelSEED biochemistry

formula C6H9O6R, charge 0; SMILES *OC1O[C@H](CO)C(=O)C(O)[C@H]1O

Synonyms: 3-dehydro-D-galactopyranoside; 3-dehydro-D-galactopyranosides; 3-dehydro-D-gulopyranoside; 3-dehydro-D-gulopyranosides; 3-dehydro-D-gulosides; D-xylo-hexopyranosid-3-ulose; D-xylo-hexopyranosid-3-uloses; a 3-dehydro-D-galactopyranoside

MetaCyc 3-Dehydro-D-Galactosides, 3-Dehydro-D-gulosides; ChEBI 145016

Formed in:
- NAD + a D-guloside <=> NADH + H+ + a 3-dehydro-D-guloside (rxn55114)
Consumed in:
- a 3-dehydro-D-guloside <=> a 3-dehydro-D-glucoside (rxn55116)